Engineered Biosynthesis of the Antiparasitic Agent Frenolicin B and Rationally Designed Analogs in a Heterologous Host
PMC3245331
